Text mining of the figure suggests these Homo sapiens genes: DISC1, GSK3B, CTNNB1, MTOR

Caption: The signalling pathways connected to autophagy. Phosphatidylinositol signalling pathway is regulated by Class I phosphoinositide 3-kinases (PI3Ks), which are activated by kinase receptors like insulin receptors (IR) and responsible for the production of phosphatidylinositol (3,4,5)-triphosphate (PIP3) from phosphatidylinositol 4,5-bisphosphate (PIP2). Phospholipase C (PLC) cleaves the PIP2 into diacyl glycerol and inositol 1,4,5-trisphosphate (IP3). Inositol polyphosphate 1-phosphatase (IPPase) catalyses inositol bisphosphate (IP2) to inositol monophosphate (IP), which is further dephosphorylated by inositol monophosphatase (IMPase) to inositol. High-affinity inositol transport is additionally catalysed by the active myo-inositol/H+ transporter (MIT). MIT, IPPase and IMPase are all inhibited by carbamazepine (CBZ), valproic acid (VPA) and lithium (Li+). PI3Ks have been linked to an extraordinarily diverse group of cellular functions through regulation of the Akt/TSC1-TSC2/mTOR pathway. Disrupted in Schizophrenia 1 (DISC1) in its wild-type form also negatively regulates both GSK3β and Akt (also known as Protein Kinase B, PKB). Tuberous sclerosis protein 1 and 2 (TSC1/2) form a complex that like rapamycin (Rap) inhibits mammalian target of rapamycin kinase (mTOR). Wnt signalling activation is mediated through binding of a Wnt-protein ligand to a Frizzled family receptor, which passes the biological signal to the protein Dishevelled (Dsh). Dsh negatively regulates glycogen synthase kinase-3 beta (GSK3β), which alternatively inhibits β-catenin, one of the central proteins of the Wnt signalling pathway. β-catenin, however, negatively regulates LKB1/AMPK pathway (liver kinase B1/5' adenosine monophosphate-activated protein kinase) that indirectly regulates autophagy.
Paper: Impaired autophagy: a link between neurodegenerative and neuropsychiatric diseases. Mira Polajnar, et al. J Cell Mol Med. 2014 Sep;18(9):1705-1711. PMC4196646, F1
Pathway figure: Signalling pathways connected to autophagy
